# ARHGEF9
Organism: Homo sapiens
Identifier: O43307
Protein name: Rho guanine nucleotide exchange factor 9

Regulation collected from pathway and interaction resources:
- GPHN (Gephyrin) activates ARHGEF9 [HINT, HPRD, Lit-BM-17, SIGNOR; PMID 10607391, 11727829, 25882190]
- AR (Androgen receptor) regulates transcription of ARHGEF9 [HTRIdb; PMID 20610535]
- Binding partners, no direction known: PLEKHA5 [SPIKE; PMID 20936779]

Intercellular roles and location: intracellular
SIGNOR pathways: GABAergic synapse 